Reaction: pyrroloquinoline quinol (MNXM765) [side 1] = pyrroloquinoline quinol (MNXM765) [side 2]
Mass and charge balanced. Transport between compartments.
Compounds:
- pyrroloquinoline quinol (MNXM765; chebi:77660), C14H4N2O8, charge -4, SMILES O=C([O-])C1=CC2=C(O)C([O-])=C3N=C(C(=O)[O-])C=C(C(=O)[O-])C3=C2N1

The same reaction in each source database:
- BiGG: Reduced pyrroloquinoline-quinone [periplasm] = Reduced pyrroloquinoline-quinone [cytosol]
- BiGG: Reduced pyrroloquinoline-quinone [model boundary] = Reduced pyrroloquinoline-quinone [cytosol]

Names: Pyrrolo quinoline quinone transport inner membrane; Sink pqqh2

Source identifiers: BiGG PQQH2tpp, BiGG SK_pqqh2_c
MetaNetX MNXR143390
